Ferroptotic cascade
From Iron Chelation to Overload as a Therapeutic Strategy to Induce Ferroptosis in Leukemic Cells. Eric Grignano, et al. Front Oncol. 2020;10:586530. PMC7530268, F1

The ferroptotic cascade. Accumulation of free iron is a key initiator of ferroptosis. After loading onto Tf, the Fe3+/Tf complex binds to TFR1, and iron is thereafter released into endocytosis vesicles under lower pH conditions, where Fe3+ is reduced into the ferrous form Fe2+ under the action of ferrireductase STEAP3. Iron then exits into the cytosol via DMT1 to form the labile iron pool (LIP). The LIP represents a very slight per se, whereas most iron is either stored in FTH, either used as a cofactor for several iron-containing enzymes, or for the synthesis of heme. Excess iron is carried in the extracellular space through FPN after being reoxydized by hephaestin. FTH autophagic degradation, a process termed ferritinophagy, is mediated by NCOA4, a cargo receptor that binds to the heavy chain of FTH delivering it to the early-stage autophagosome, inducing the subsequent release of iron into the cytosol. Iron release from heme through HO-1 is another way to increase the LIP. Inside mitochondria, CISD1 modulates mitochondrial iron uptake and respiratory capacity and mitigates ferroptosis. The hormone hepcidin, mostly secreted by hepatocytes in the systemic circulation, triggers ferroportin lysosomal degradation, thus hindering iron exit. AA or AdA are key membrane phospholipids esterified by ACSL4 and LPCAT to generate PE-AA/ AdA, and further oxidized to phospholipid hydroperoxides (PE-AA/AdA-OOH) by LOXs. Free iron can also interact with ROS, specifically hydrogen peroxide, to form hydroxyl/peroxyl (LOH/LOOH) toxic radicals via the Fenton reaction. Therefore, iron can then abstract a hydrogen atom from PUFAs, forming a lipid radical which promptly reacts with oxygen to generate a lipid peroxide (PUFA-OOH). In a steady state, lipid peroxides and their degradation products are neutralized by GSH-based redox reactions. The xCT antiporter (consisting of two subunits SLC7A11 and SLC3A2) exports glutamine and imports cystine into the cell. Inside the cell, cystine is reduced to cysteine by cystine reductase and then GCL and GSS add L-glutamate and glycine respectively, to produce GSH. Another way to generate cysteine is via the trans-sulfuration pathway converting methionine in homocystein, and later cysteine by CBS. Many redox enzymes use GSH, including GPX4, which reduces reactive lipid peroxydes to their alcohol counterparts. Additionally, CoQ10, a byproduct of the mevalonate pathway, acts as a complemental RTA to mitigate ferroptosis. CoQ10 is reduced to CoQ1O-H2 by FSP1, enabling its activity. GPX4 and SLC7A11 are target genes of the master antioxidant regulator NRF2, as well as the enzymes contributing to GSH synthesis, GCL, GSS, and CBL. NRF2 additionally mediates iron metabolism by upregulating the transcriptional level of FTH, FPN, and HO-1. In the absence of redox stress, NRF2 is downregulated by the E3-ubiquitine ligase KEAP1. If the key redox regulator is genetically disrupted or pharmacologically inhibited, lipid peroxides and their degradation products accumulate, and thereby initiate ferroptosis through a yet unknown mechanism involving membrane destabilization, cytoskeletal changes, and cell death. AA, arachidonic acid; AdA, adrenic acid; ACSL4, acyi-CoA synthetase long chain family member 4; CBS, cystathionine-13-synthase; CISD1, CDGSH iron sulfur domain 1; CoQ10, coenzyme Q10/Ubiquinone-10; DMTl, divalent metal transporter 1; FSP1, ferroptosis-suppressor-protein 1; FPN, ferroportin; FTH, ferritin; GCL, glutamate-cysteine ligase; GPX4, glutathione peroxidase 4; GSH, glutathione; GSS, glutathione synthetase; HO-1, heme oxygenase 1; KEAP1, Kelch-like ECH-associated protein 1; LOXs, lipoxygenases; LPCAT, lysophosphatidylcholine acyltransferase; NCOA4, nuclear receptor coactivator 4; NRF2, nuclear factor (erythroid-derived 2)-like 2; PE, phosphatidylethanolamine; PUFA, polyunsaturated fatty acids; RTA, radical trapping agent; STEAP3, six-transmembrane epithelial antigen of the prostate 3; TFR1, transferrin receptor 1.

Possible Homo sapiens genes, matched automatically to the figure's text: GSS, CBS, GPX4, NCOA4, KEAP1, FTH1, FTL, SLC7A11, LOX, ACSL4, CISD1
